Pathway figure: ACSL1 functions in cardiomyocytes following MI
Paper: Metabolic Adaptation in Acute Ischemic Events: The Critical Role of Acyl‐Coenzyme A Synthetase Family in Myocardial Infarction and Ischemic Stroke. Yongfang Zhou, et al. J Am Heart Assoc. 2026 Jun 16;15(12). PMC13323584, F1
Possible Homo sapiens genes, matched automatically to the figure's text: TG, CD36, ACSL1, FOXO1

Caption: Following MI, cardiomyocytes experience an imbalance between lipid and glucose metabolism. ACSL1 catalyzes the conversion of LCFAs into LCFA‐CoAs, a critical step for ATP production and maintaining metabolic homeostasis. ACSL1 expression is upregulated post‐MI, leading to triglyceride accumulation, mitochondrial dysfunction, and increased ROS, which collectively impair fatty acid oxidation. IRI‐induced ACSL1 upregulation can be mitigated either by ACSL1 knockdown or metformin treatment, restoring the metabolic balance and promoting cardiomyocyte proliferation through modulation of the PKB/FOXO1 signaling pathway. Created with BioRender.com. ACSL1 indicates acyl‐CoA synthetase long‐chain family member 1; ADP, adenosine diphosphate; ATP, adenosine triphosphate; CoA, coenzyme A; FAT, fatty acid translocase; FOXO1, forkhead box O1; GLUT4, glucose transporter type 4; HK, hexokinase; IRI, ischemia–reperfusion injury; LCFAs, long‐chain fatty acids; MI, myocardial infarction; PDH, pyruvate dehydrogenase; PKB, protein kinase B; PFK, phosphofructokinase; and TG, triglycerides
